# 1-Palmitoyl-2-(5-keto-6-octenedioyl)-sn-glycero-3-phosphocholine
KEGG compound C13900

## Properties
  Formula: C32H58NO11P
  Exact mass: 663.3747
  Mol weight: 663.7768

## Classification
  Lipids > GP  Glycerophospholipids > GP20 Oxidized glycerophospholipids > GP2001 Oxidized glycerophosphocholines

## Cross-references
  PubChem: 854145
  ChEBI: 34121
  3DMET: B05679
  NIKKAJI: J1.820.522J
